Thymidine triphosphate (TTP) salvage pathway in cytosol and mitochondrial matrix (see text for details)
Compartmentalized thymidine phosphorylation by mitochondrial nucleotide kinases TK2 and CMPK2. Avery S. Ward, et al. J Biol Chem. 2025 Nov;301(11). PMC12547304, F1

Model of thymidine triphosphate (TTP) salvage pathway in cytosol and mitochondrial matrix (see text for details). cdN, cytosolic deoxynucleotidase; ENT1/2, equilibrative nucleoside transporter 1/2; mdN, mitochondrial deoxynucleotidase; NDPK-A, B, cytosolic nucleoside diphosphate kinase; NDPK-D, mitochondrial nucleoside diphosphate kinase; TK1/2, thymidine kinase 1/2; TMPK, cytosolic thymidylate kinase; TMPK2, presumptive mitochondrial thymidylate kinase (CMPK2)
